Reaction: UDP + 1 4 alpha D Glucosyl n = UDP-alpha-D-glucose + H2O
Not balanced or not checked.
Compounds:
- UDP (MNXM1102128; chebi:58223), C9H11N2O12P2, charge -3, SMILES O=C1C=CN([C@@H]2O[C@H](COP(=O)([O-])OP(=O)([O-])[O-])[C@@H](O)[C@H]2O)C(=O)N1
- 1 4 alpha D Glucosyl n (MNXM91761; biggM:14glun)
- UDP-alpha-D-glucose (MNXM1364019; chebi:58885), C15H22N2O17P2, charge -2, SMILES O=C1C=CN([C@@H]2O[C@H](COP(=O)([O-])OP(=O)([O-])O[C@H]3O[C@H](CO)[C@@H](O)[C@H](O)[C@H]3O)[C@@H](O)[C@H]2O)C(=O)N1
- H2O (WATER; mnx:WATER), H2O, charge 0, SMILES [H]O[H]

The same reaction in each source database:
- BiGG: H+ + UDP C9H11N2O12P2 + 1 4 alpha D Glucosyl n C6H12O6 = H2O H2O + UDPglucose

Names: Glycogen starch synthase

Source identifiers: BiGG GLYGS
MetaNetX MNXR143144
